Reaction: cyclo(L-tyrosyl-L-tyrosyl) (MNXM104162) + 2 reduced [2Fe-2S]-[ferredoxin] (MNXM1089882) + O2 (MNXM735438) = mycoclysin (MNXM106798) + 2 oxidized [2Fe-2S]-[ferredoxin] (MNXM1089881) + 2 H2O (WATER)
Not balanced or not checked.

The same reaction in each source database:
- Rhea: cyclo(L-tyrosyl-L-tyrosyl) + 2 reduced [2Fe-2S]-[ferredoxin] + O2 + 2 H(+) = mycoclysin + 2 oxidized [2Fe-2S]-[ferredoxin] + 2 H2O

Names: mycocyclosin synthase
EC numbers: 1.14.19.70 (mycocyclosin synthase)
Source identifiers: Rhea 35547
MetaNetX MNXR167070
